RHEA:53448: 1-hexadecanoyl-2-(5Z,8Z,11Z,14Z-eicosatetraenoyl)-sn-glycero-3-phosphocholine + cholesterol = cholesteryl (5Z,8Z,11Z,14Z)-eicosatetraenoate + 1-hexadecanoyl-sn-glycero-3-phosphocholine

Left side:
- 1-hexadecanoyl-2-(5Z,8Z,11Z,14Z-eicosatetraenoyl)-sn-glycero-3-phosphocholine [1-palmitoyl-2-arachidonoyl-sn-glycero-3-phosphocholine]: CHEBI:73003; formula C44H80NO8P, charge 0; SMILES CCCCC/C=C\C/C=C\C/C=C\C/C=C\CCCC(=O)O[C@H](COC(=O)CCCCCCCCCCCCCCC)COP(=O)([O-])OCC[N+](C)(C)C
- cholesterol: CHEBI:16113; formula C27H46O, charge 0; SMILES CC(C)CCC[C@@H](C)[C@H]1CC[C@H]2[C@@H]3CC=C4C[C@@H](O)CC[C@]4(C)[C@H]3CC[C@]12C
Right side:
- cholesteryl (5Z,8Z,11Z,14Z)-eicosatetraenoate [cholesteryl arachidonate]: CHEBI:82751; formula C47H76O2, charge 0; SMILES CCCCC/C=C\C/C=C\C/C=C\C/C=C\CCCC(=O)O[C@H]1CC[C@@]2(C)C(=CC[C@H]3[C@@H]4CC[C@H]([C@H](C)CCCC(C)C)[C@@]4(C)CC[C@@H]32)C1
- 1-hexadecanoyl-sn-glycero-3-phosphocholine: CHEBI:72998; formula C24H50NO7P, charge 0; SMILES CCCCCCCCCCCCCCCC(=O)OC[C@@H](O)COP(=O)([O-])OCC[N+](C)(C)C
Reaction SMILES (left to right): CCCCC/C=C\C/C=C\C/C=C\C/C=C\CCCC(=O)O[C@H](COC(=O)CCCCCCCCCCCCCCC)COP(=O)([O-])OCC[N+](C)(C)C.[H][C@@]12C/C=C3/C[C@@H](O)CC[C@]3(C)[C@@]1([H])CC[C@@]1(C)[C@@]2([H])CC[C@]1([H])[C@H](C)CCCC(C)C>>[H][C@@]12C/C=C3/C[C@@H](OC(=O)CCC/C=C\C/C=C\C/C=C\C/C=C\CCCCC)CC[C@]3(C)[C@@]1([H])CC[C@@]1(C)[C@@]2([H])CC[C@]1([H])[C@H](C)CCCC(C)C.CCCCCCCCCCCCCCCC(=O)OC[C@@H](O)COP(=O)([O-])OCC[N+](C)(C)C
Status: approved, chemically balanced.
Gene Ontology function: GO:0004607 phosphatidylcholine-sterol O-acyltransferase activity
Specific form of: a 1-hexadecanoyl-2-acyl-sn-glycero-3-phosphocholine + cholesterol = a cholesterol ester + 1-hexadecanoyl-sn-glycero-3-phosphocholine (RHEA:53452)

Enzymes curated in Swiss-Prot (5 proteins, 5 organisms):
- Homo sapiens (Human): LCAT, Phosphatidylcholine-sterol acyltransferase (P04180; physiological direction left-to-right; experimental; PMID:14636062)
- Rattus norvegicus (Rat): Lcat, Phosphatidylcholine-sterol acyltransferase (P18424; physiological direction left-to-right; experimental; PMID:14636062)
- Mus musculus (Mouse): Lcat, Phosphatidylcholine-sterol acyltransferase (P16301; physiological direction left-to-right; by similarity)
- Oryctolagus cuniculus (Rabbit): LCAT, Phosphatidylcholine-sterol acyltransferase (P53761; physiological direction left-to-right; by similarity)
- Sus scrofa (Pig): LCAT, Phosphatidylcholine-sterol acyltransferase (P30930; physiological direction left-to-right; by similarity)

Literature: PMID:14636062
